cis-Zeatin riboside monophosphate (cpd15145) in ModelSEED biochemistry

formula C15H20N5O8P, charge -2, mass 430.0; SMILES C/C(=C/CNc1ncnc2c1ncn2[C@@H]1O[C@H](COP(=O)([O-])[O-])[C@@H](O)[C@H]1O)CO; InChIKey IRILMCCKFANGJQ-BAJUWZQUSA-L

Synonyms: cZRMP

KEGG C16441; MetaCyc CPD-4443

Formed in:
- cis-Prenyl-tRNA <=> cis-Zeatin riboside monophosphate (rxn07867)
- Cis-Prenyl-tRNAs <=> cis-Zeatin riboside monophosphate (rxn23959)
Consumed in:
- H2O + cis-Zeatin riboside monophosphate => Phosphate + cis-Zeatin riboside (rxn07868)